Organism: Escherichia coli O7:K1 (strain IAI39 / ExPEC)

Sub-pathway: ppGpp from GTP
Step 2 of 2: Guanosine-5'-triphosphate,3'-diphosphate pyrophosphatase, gene gppA (ECIAI39_3008), UniProt B7NTG3, EC 3.6.1.40
  guanosine 3'-diphosphate 5'-triphosphate + H2O = guanosine 3',5'-bis(diphosphate) + phosphate + H(+) [RHEA:13073]
  Evidence for the pathway: by sequence model

Pathway: ppGpp biosynthesis (purine metabolism) in Escherichia coli O7:K1 (strain IAI39 / ExPEC).
